microRNA: hsa-miR-140-5p
Species: Danio rerio
Database: miRTarBase
Content: experimentally tested microRNA to target interactions; genes are those of the organism named

Repressed targets with strong evidence (1):
- bmp2b (bone morphogenetic protein 2b): Luciferase reporter assay (site 3'...TTTTCACCAATATTAT...5'); PMID 27130837
